# Norhyoscyamine
KEGG compound C10862

Properties
  Formula: C16H21NO3
  Exact mass: 275.1521
  Mol weight: 275.34

Classification
  Phytochemical compounds > Alkaloids > Alkaloids derived from ornithine > Tropane alkaloids

Cross-references
  CAS: 537-29-1
  PubChem: 13045
  ChEBI: 7631
  KNApSAcK: C00002297
  J-GLOBAL: J10.711E
